MNXR120793: reaction in the MetaNetX namespace

Reaction: a holo-[(phenol)carboxyphthiodiolenone synthase] (MNXM162570) + C34-carboxyphthiodiolenone (MNXM164636) + H(+) (MNXM1) = O-(S-C34-carboxyphthiodiolenoneylpantetheine-4'-phosphoryl)-L-serine residue (MNXM164637) + H2O (WATER)
Mass and charge balanced.
Compounds:
- a holo-[(phenol)carboxyphthiodiolenone synthase] (MNXM162570; metacycM:PpsAE-PKS-Protein), C14H25N3O8PS*2, charge -1, SMILES [*]N[C@@H](COP(=O)([O-])OCC(C)(C)[C@@H](O)C(=O)NCCC(=O)NCCS)C([*])=O
- C34-carboxyphthiodiolenone (MNXM164636; metacycM:CPD-18672), C34H63O5, charge -1, SMILES CCCCCCCCCCCCCCCCCCCCC[C@@H](O)C[C@H](O)CCC/C=C(\C)C(=O)C(C)C(=O)[O-]
- H(+) (MNXM1; mnx:PROTON), H, charge 1, SMILES [H+]
- O-(S-C34-carboxyphthiodiolenoneylpantetheine-4'-phosphoryl)-L-serine residue (MNXM164637; chebi:142237), C48H87N3O12PS*2, charge -1, SMILES [*]N[C@@H](COP(=O)([O-])OCC(C)(C)[C@@H](O)C(=O)NCCC(=O)NCCSC(=O)C(C)C(=O)/C(C)=C/CCC[C@@H](O)C[C@H](O)CCCCCCCCCCCCCCCCCCCCC)C([*])=O
- H2O (WATER; mnx:WATER), H2O, charge 0, SMILES [H]O[H]
EC numbers: 3.1.2.M1

The same reaction in each source database:
- MetaCyc RXN-17265: a C34-carboxyphthiodiolenone-[(phenol)carboxyphthiodiolenone synthase] + H2O => C34-carboxyphthiodiolenone + a holo-[(phenol)carboxyphthiodiolenone synthase] + H+
